Automatic matches of the figure's words to Homo sapiens gene names (unchecked): GRB2, BRAF, GSK3B

Caption: A schematic representation of the MAPK pathway is here shown. As highlighted, B-RAF is an immediately downstream of RAS and triggers MAP 2 K1/MEK, which activates MAPK1/ERK2, important mediators of the entire MAPK pathway. The overall effects include block of apoptosis, stress response and cell proliferation
Paper: KRAS wild-type pancreatic ductal adenocarcinoma: molecular pathology and therapeutic opportunities. Claudio Luchini, et al. J Exp Clin Cancer Res. 2020;39:227. PMC7594413, F2
Pathway figure: The MAPK pathway is here shown
